Functional roles, each with the reactions it catalyses.

Sucrose phosphorylase (EC 2.4.1.7)
  Phosphate + Sucrose <=> D-Fructose + Glucose-1-phosphate (rxn00577)
Fructokinase (EC 2.7.1.4)
  ATP + D-Fructose <=> ADP + H+ + D-fructose-6-phosphate (rxn00547)

The SEED subsystem above is Sucrose utilization Shewanella.
Class: Carbohydrates > Di- and oligosaccharides